SLC10A2, solute carrier family 10 (sodium/bile acid cotransporter family), member 2 (Macaca mulatta)

Lipid-related gene in the LIPID MAPS Proteome Database (LMP014834). Gene ID 702376. UniProt F7DB89.

Alternate names: solute carrier family 10 (sodium/bile acid cotransporter family), member 2;
Map Location: chromosome:17
KEGG pathways: Bile secretion
GO function: bile acid:sodium symporter activity (IEA)
GO component: apical plasma membrane (IEA); integral component of membrane (IEA); microvillus (IEA)
Domains: Bile acid:sodium symporter; Bile acid:sodium symporter/arsenical resistance protein Acr3